beta-Alanine metabolism (PW000896, ec00410)

Organism: Escherichia coli K-12 MG1655
Source: ECMDB

Reactions of these enzymes among the pathway's metabolites
1. L-Aspartic acid + Hydrogen ion => Carbon dioxide + beta-Alanine; enzyme: Aspartate 1-decarboxylase (panD)
2. beta-Alanine + Adenosine triphosphate + (R)-pantoate + (R)-Pantoate => Adenosine monophosphate + Pyrophosphate + Hydrogen ion + Pantothenic acid; enzyme: Pantothenate synthetase (panC)
3. 2-(1,2-Epoxy-1,2-dihydrophenyl)acetyl-CoA => 2-Oxepin-2(3H)-ylideneacetyl-CoA; enzyme: Probable enoyl-CoA hydratase paaF (paaF), Probable enoyl-CoA hydratase paaG (paaG)
4. Dihydrothymine + NAD => Thymine + NADH (PMID 22102590); enzyme: Uncharacterized protein yeiA (yeiA)
5. Dihydrouracil + NAD => Uracil + NADH (PMID 22102590); enzyme: Uncharacterized protein yeiA (yeiA)

Proteins
4-aminobutyrate aminotransferase (gabT, b2662, P22256); 4-aminobutyrate aminotransferase_ (puuE, b1302, P50457); Aminoacyl-histidine dipeptidase (pepD, b0237, P15288); Aspartate 1-decarboxylase (panD, b0131, P0A790); D-phenylhydantoinase (hyuA, b2873, Q46806); Fatty acid oxidation complex subunit alpha (fadB, b3846, P21177); Fatty acid oxidation complex subunit alpha_ (fadJ, b2341, P77399); Gamma-aminobutyraldehyde dehydrogenase (ydcW, b1444, P77674); Glutamate decarboxylase alpha (gadA, b3517, P69908); Glutamate decarboxylase beta (gadB, b1493, P69910); Pantothenate synthetase (panC, b0133, P31663); Primary amine oxidase (tynA, b1386, P46883); Probable enoyl-CoA hydratase paaF (paaF, b1393, P76082); Probable enoyl-CoA hydratase paaG (paaG, b1394, P77467); Spermidine synthase (speE, b0121, P09158); Uncharacterized oxidoreductase yeiT (yeiT, b2146, P76440); Uncharacterized protein yeiA (yeiA, b2147, P25889)

Metabolites
(R)-Pantoate; 2-(1,2-Epoxy-1,2-dihydrophenyl)acetyl-CoA; 2-Oxepin-2(3H)-ylideneacetyl-CoA; 3-Aminopropionaldehyde; 4-Aminobutyraldehyde; 5'-Methylthioadenosine; ADP; Acetyl-CoA; Acrylyl-CoA; Adenosine monophosphate; Adenosine triphosphate; Aldehyde; Ammonia; Carbon dioxide; D-4'-Phosphopantothenate; Dihydrothymine; Dihydrouracil; Ethylenediamine; Hydrogen ion; Hydrogen peroxide; L-Aspartic acid; L-Glutamate; L-Histidine; Malonic semialdehyde; Malonyl-CoA; NAD; NADH; Oxygen; Pantothenic acid; Propionyl-CoA; Pyrophosphate; Quinolinic acid; S-Adenosylmethioninamine; Spermidine; Spermine; Succinic acid semialdehyde; Thymine; Uracil; Ureidopropionic acid; Water; alpha-Ketoglutarate; beta-Alanine; beta-Aminopropionitrile; gamma-Aminobutyric acid; trans-2,3-Dehydroacyl-CoA